Pathway figure: Ceramide metabolic pathways
Paper: Ceramide induced mitophagy and tumor suppression. Mohammed Dany, et al. Biochim Biophys Acta. ;1853(10 0 0):2834-2845. PMC4515393, Fig. 1
Text mining of the figure suggests these Homo sapiens genes: CERS4, CERS6, CERS2, CERS5, CERS1, CERS3, DES, SMS

Caption: Ceramide metabolic pathways. Ceramide lies at the center of sphingolipid metabolism. Ceramide de novo generation starts with a condensation reaction involving Serine and Palmitoyl CoA by the enzyme Serine Palmitoyl CoA Transferase (SPT), to generate 3-ketosphinganine, which is then converted to sphinganine or dihydrosphingosine. Then, Ceramide Synthases (CerS1-6) transfer a fatty acyl CoA to the amino group yielding dihydroceramide which gets desaturated to ceramide by Dihydro-ceramide Desaturase enzyme (DES). Ceramide can be generated back from Sphingosine-1-phosphate with the help of S1P phosphatase (S1PP) and ceramide synthase (salvage pathway) or from Sphingomyelin by Sphingomyelinase (SMase), from Glycosphingolipids, or from Ceramide-1-phosphate by Ceramide kinase (Cer-Kinase). As a metabolic outlet for ceramide, it is converted to sphingosine by the action of ceramidase. Sphingosine kinases 1 and 2 (SK1/2) phosphorylate sphingosine to sphingosine-1-phosphate that can be further degraded by S1P lyase to hexadecanal and ethanolamine phosphate.
